ModelSEED biochemistry: compounds

Cynaropicrin (cpd06280): formula C19H22O6, charge 0, mass 346.0; SMILES C=C(CO)C(=O)O[C@H]1CC(=C)[C@@H]2C[C@H](O)C(=C)[C@@H]2[C@H]2OC(=O)C(=C)[C@@H]21; InChIKey KHSCYOFDKADJDJ-NQLMQOPMSA-N; KEGG C09385
Damsin (cpd06281): formula C15H20O3, charge 0, mass 248.0; SMILES C=C1C(=O)O[C@@H]2[C@H]1CC[C@H](C)[C@@H]1CCC(=O)[C@@]21C; InChIKey HPJYKMSFRBJOSW-JHSUYXJUSA-N; KEGG C09386
Dehydrocostus lactone (cpd06282): formula C15H18O2, charge 0, mass 230.0; SMILES C=C1CC[C@H]2C(=C)CC[C@H]3C(=C)C(=O)O[C@@H]3[C@@H]12; InChIKey NETSQGRTUNRXEO-XUXIUFHCSA-N; KEGG C09387
Deoxyelephantopin (cpd06283): formula C19H20O6, charge 0, mass 344.0; SMILES C=C(C)C(=O)O[C@H]1CC2=C[C@@H](C/C(C)=C/[C@H]3OC(=O)C(=C)[C@H]13)OC2=O; InChIKey JMUOPRSXUVOHFE-GZZMZBIISA-N; KEGG C09388
(+)-Cassythicine (cpd06284): formula C19H19NO4, charge 0, mass 325.0; SMILES COc1cc2c(cc1O)C[C@H]1c3c(cc4c(c3-2)OCO4)CCN1C; InChIKey MPWZJVCAMFAIGV-ZDUSSCGKSA-N; KEGG C09389
Cepharanthine (cpd06286): formula C37H40N2O6, charge 2, mass 608.0; SMILES COc1ccc2cc1Oc1ccc(cc1)C[C@H]1c3c(cc4c(c3Oc3cc5c(cc3OC)CC[NH+](C)[C@@H]5C2)OCO4)CC[NH+]1C; InChIKey YVPXVXANRNDGTA-WDYNHAJCSA-P; KEGG C09391
8-Deoxylactucin (cpd06287): formula C15H16O4, charge 0, mass 260.0; SMILES C=C1C(=O)O[C@@H]2[C@H]3C(CO)=CC(=O)C3=C(C)CC[C@@H]12; InChIKey NIYXMGSLECQTQT-BPNCWPANSA-N; KEGG C09392
Corpaine (cpd06288): formula C20H19NO6, charge 0, mass 369.0; SMILES COc1cc2c(cc1O)[C@]1(C(=O)c3ccc4c(c3[C@@H]1O)OCO4)N(C)CC2; InChIKey NVOAXRBBRLDXSC-VQTJNVASSA-N; KEGG C09393
Desacetoxymatricarin (cpd06289): formula C15H18O3, charge 0, mass 246.0; SMILES CC1=CC(=O)C2=C(C)CC[C@@H]3[C@H](OC(=O)[C@H]3C)[C@@H]12; InChIKey BJPSSVHNEGMBDQ-NUZBWSBOSA-N; synonyms Leucodin; KEGG C09394
Desacetyleupaserrin (cpd06290): formula C20H26O6, charge 0, mass 362.0; SMILES C=C1C(=O)O[C@@H]2/C=C(\C)[C@H](O)C/C=C(\C)C[C@@H](OC(=O)/C(=C\C)CO)[C@@H]12; InChIKey WQBVXCQSQYBGGT-OPDDCXCPSA-N; synonyms Deacetyleupaserrin; KEGG C09395
Dihydrogriesenin (cpd06291): formula C15H18O4, charge 0, mass 262.0; SMILES C=C1C(=O)O[C@@H]2C[C@]34CO[C@](C)(CCC3=CC[C@H]12)O4; InChIKey QOWDVJAIJZLWBJ-UXOAXIEHSA-N; KEGG C09396
Dihydromikanolide (cpd06292): formula C15H16O6, charge 0, mass 292.0; SMILES C[C@H]1C(=O)O[C@H]2C[C@]3(C)O[C@H]3[C@@H]3O[C@@H]3C3=C[C@@H](OC3=O)[C@@H]21; InChIKey UOQXZMNXWXQCJU-XMOWUHPBSA-N; KEGG C09397
Cularicine (cpd06293): formula C18H17NO4, charge 0, mass 311.0; SMILES CN1CCc2ccc(O)c3c2[C@@H]1Cc1cc2c(cc1O3)OCO2; InChIKey RUNKBNVIYGVBMW-LBPRGKRZSA-N; KEGG C09398
Drimenin (cpd06294): formula C15H22O2, charge 0, mass 234.0; SMILES CC1(C)CCC[C@]2(C)[C@H]3C(=O)OCC3=CC[C@@H]12; InChIKey BQNSBENKJCLJGN-ZOWXZIJZSA-N; KEGG C09399
Cularidine (cpd06295): formula C19H21NO4, charge 0, mass 327.0; SMILES COc1cc2c(cc1OC)Oc1c(O)ccc3c1[C@H](C2)N(C)CC3; InChIKey ITGZZZYNPULRNZ-ZDUSSCGKSA-N; KEGG C09400
Eleganin (cpd06296): formula C22H26O9, charge 0, mass 434.0; SMILES C=C1C(=O)O[C@@H]2/C=C(/CO)[C@@H]3O[C@@H]3[C@H]3O[C@]3(C)C[C@@H](OC(=O)/C(C)=C\COC(C)=O)[C@@H]12; InChIKey RPCAPUZHOOCZMO-ALPYKIIRSA-N; KEGG C09401
Elephantin (cpd06297): formula C20H22O7, charge 0, mass 374.0; SMILES C=C1C(=O)O[C@H]2[C@H]1[C@@H](OC(=O)C=C(C)C)CC1=C[C@@H](C[C@@]3(C)O[C@H]23)OC1=O; InChIKey HSTUUCOYVIWGLJ-DXUAHVLSSA-N; KEGG C09402
Elephantopin (cpd06298): formula C19H20O7, charge 0, mass 360.0; SMILES C=C(C)C(=O)O[C@H]1CC2=C[C@@H](C[C@@]3(C)O[C@@H]3[C@H]3OC(=O)C(=C)[C@@H]31)OC2=O; InChIKey WIQOUTANBFOBPB-KIVXNUBRSA-N; KEGG C09403
Encelin (cpd06299): formula C15H16O3, charge 0, mass 244.0; SMILES C=C1C(=O)O[C@@H]2C[C@@]3(C)C=CC(=O)C(=C)[C@@H]3C[C@H]12; InChIKey LXMUZMFQJGRVFW-NDPMZMCLSA-N; KEGG C09404
Enhydrin (cpd06300): formula C23H28O10, charge 0, mass 464.0; SMILES C=C1C(=O)O[C@H]2[C@H]1[C@H](OC(=O)[C@]1(C)O[C@@H]1C)[C@@H](OC(C)=O)/C(C(=O)OC)=C\CC[C@@]1(C)O[C@H]21; InChIKey VCBNPTWPJQLHQN-FQAPAZNFSA-N; KEGG C09405
Eremanthin (cpd06301): formula C15H18O2, charge 0, mass 230.0; SMILES C=C1CC[C@H]2C(C)=CC[C@H]3C(=C)C(=O)O[C@@H]3[C@@H]12; InChIKey BWRZDLYJNURUHS-XUXIUFHCSA-N; KEGG C09406
Eremantholide A (cpd06302): formula C19H24O6, charge 0, mass 348.0; SMILES C/C1=C/[C@H]2OC(=O)[C@@]3(C)[C@@H]2[C@H](C[C@@]2(C)OC1=CC2=O)O[C@]3(O)C(C)C; InChIKey LOILTCBRRAVDAF-ZMIPQNLBSA-N; synonyms Eremantholide; KEGG C09407
Eremofrullanolide (cpd06303): formula C15H20O2, charge 0, mass 232.0; SMILES C=C1C(=O)O[C@H]2C=C3CCC[C@H](C)[C@@]3(C)C[C@@H]12; InChIKey OAPAQBTVYKCGMG-SUDQYYNISA-N; KEGG C09408
Eremophilenolide (cpd06304): formula C15H22O2, charge 0, mass 234.0; SMILES CC1=C2C[C@@]3(C)[C@H](CCC[C@@H]3C)C[C@@H]2OC1=O; InChIKey AEQDXSFIHGWHDV-XPGAZNKBSA-N; KEGG C09409
Cularimine (cpd06305): formula C19H22NO4, charge 1, mass 327.0; SMILES COc1cc2c(cc1OC)Oc1c(OC)ccc3c1[C@H](C2)[NH2+]CC3; InChIKey KTKYPZQQXSZXCE-ZDUSSCGKSA-O; KEGG C09410
Cularine (cpd06306): formula C20H23NO4, charge 0, mass 341.0; SMILES COc1cc2c(cc1OC)Oc1c(OC)ccc3c1[C@H](C2)N(C)CC3; InChIKey DTMXRZMJFCVJQS-AWEZNQCLSA-N; KEGG C09411
Erioflorin acetate (cpd06307): formula C21H26O7, charge 0, mass 390.0; SMILES C=C(C)C(=O)O[C@@H]1C[C@@]2(C)O[C@@H]2C[C@H](OC(C)=O)/C(C)=C\[C@H]2OC(=O)C(=C)[C@@H]21; InChIKey RXIZKFBTUOTBOZ-PTZLTHSXSA-N; KEGG C09412
Erioflorin methacrylate (cpd06308): formula C23H28O7, charge 0, mass 416.0; SMILES C=C(C)C(=O)O[C@H]1C[C@H]2O[C@]2(C)C[C@@H](OC(=O)C(=C)C)[C@H]2C(=C)C(=O)O[C@@H]2/C=C\1C; InChIKey DFCLHINCVSRYBX-FVQSLUMHSA-N; KEGG C09413
Eriolangin (cpd06309): formula C20H28O6, charge 0, mass 364.0; SMILES C=C1C(=O)O[C@@H]2CC(CO)=C([C@@H](C)CCCO)[C@@H](OC(=O)/C(C)=C\C)[C@H]12; InChIKey FCDRLRIIZKINNV-WLHXTXINSA-N; KEGG C09414
Daphnandrine (cpd06310): formula C36H40N2O6, charge 2, mass 596.0; SMILES COc1ccc2cc1Oc1ccc(cc1)C[C@H]1c3c(cc(OC)c(O)c3Oc3cc4c(cc3OC)CC[NH2+][C@@H]4C2)CC[NH+]1C; InChIKey REKCBEFSIKOPTD-IZLXSDGUSA-P; KEGG C09415
Eupachlorin (cpd06311): formula C20H25ClO7, charge 0, mass 412.0; SMILES C=C1C(=O)O[C@H]2[C@H]1[C@H](OC(=O)/C(C)=C\C)C[C@](O)(CCl)[C@@H]1[C@H](O)C=C(C)[C@]21O; InChIKey VCAKAFVZYNRGKS-WBNZXOOCSA-N; KEGG C09416
Eupachlorin acetate (cpd06312): formula C22H27ClO8, charge 0, mass 454.0; SMILES C=C1C(=O)O[C@H]2[C@H]1[C@H](OC(=O)/C(C)=C\C)C[C@](O)(CCl)[C@@H]1[C@H](OC(C)=O)C=C(C)[C@]21O; InChIKey WVTMFOWXYVFVDE-UPVVJIFBSA-N; KEGG C09417
Daphnoline (cpd06313): formula C35H38N2O6, charge 2, mass 582.0; SMILES COc1cc2c3cc1Oc1c(O)c(OC)cc4c1[C@H](Cc1ccc(cc1)Oc1cc(ccc1O)C[C@H]3[NH2+]CC2)[NH+](C)CC4; InChIKey AKGWXHYTRBFUAD-SXOMAYOGSA-P; KEGG C09418
Dauricine (cpd06314): formula C38H46N2O6, charge 2, mass 624.0; SMILES COc1cc2c(cc1OC)[C@@H](Cc1ccc(Oc3cc(C[C@@H]4c5cc(OC)c(OC)cc5CC[NH+]4C)ccc3O)cc1)[NH+](C)CC2; InChIKey AQASRZOCERRGBL-ROJLCIKYSA-P; KEGG C09419
Emetamine (cpd06315): formula C29H37N2O4, charge 1, mass 476.0; SMILES CC[C@H]1C[NH+]2CCc3cc(OC)c(OC)cc3[C@@H]2C[C@@H]1Cc1nccc2cc(OC)c(OC)cc12; InChIKey MBYXEBXZARTUSS-HMHJJOSWSA-O; KEGG C09420
Erysonine (cpd06317): formula C17H19NO3, charge 0, mass 285.0; SMILES COc1cc2c(cc1O)CCN1CC=C3C=C[C@H](O)C[C@]321; InChIKey OOQFZQDSQKMUFW-GUYCJALGSA-N; KEGG C09422
Erysotrine (cpd06318): formula C19H23NO3, charge 0, mass 313.0; SMILES COc1cc2c(cc1OC)[C@]13C[C@@H](OC)C=CC1=CCN3CC2; InChIKey WXVSPYOOFCCEII-KXBFYZLASA-N; KEGG C09423
Erythratidine (cpd06319): formula C19H25NO4, charge 0, mass 331.0; SMILES COc1cc2c(cc1OC)[C@]13C[C@@H](OC)[C@@H](O)C=C1CCN3CC2; InChIKey YUWBVDCNLWYPIU-IPELMVKDSA-N; KEGG C09424
Eupachloroxin (cpd06320): formula C20H25ClO8, charge 0, mass 428.0; SMILES C=C1C(=O)O[C@H]2[C@H]1[C@H](OC(=O)/C(C)=C\C)C[C@](O)(CCl)[C@@H]1[C@H](O)[C@H]3O[C@@]3(C)[C@]21O; InChIKey ZKXZLEVGQXDZEP-ZDHOEGKISA-N; KEGG C09425
Eschscholtzidine (cpd06321): formula C20H22NO4, charge 1, mass 339.0; SMILES COc1cc2c(cc1OC)[C@@H]1Cc3cc4c(cc3[C@H](C2)[NH+]1C)OCO4; InChIKey YTZIQRTXKBDFKM-HOTGVXAUSA-O; synonyms (5S)-5,6,11,12-Tetrahydro-8,9-dimethoxy-14-methyl- benzo[5,6]cycloocta[1,2-f]-1,3-benzodioxol-5,11-imine; (5S)-5,6,11,12-Tetrahydro-8,9-dimethoxy-14-methyl-benzo[5,6]cycloocta[1,2-f]-1,3-benzodioxol-5,11-imine; KEGG C09426
Eupacunin (cpd06322): formula C22H28O7, charge 0, mass 404.0; SMILES C=C1C(=O)O[C@@H]2/C=C(/C)[C@@H](OC(C)=O)C[C@H](O)/C(C)=C\[C@@H](OC(=O)/C(C)=C\C)[C@@H]12; InChIKey LVPCBECJXWCROK-IYZBVFDJSA-N; KEGG C09427
Eupacunolin (cpd06323): formula C22H28O8, charge 0, mass 420.0; SMILES C=C1C(=O)O[C@@H]2/C=C(/CO)[C@@H](OC(C)=O)C[C@H](O)/C(C)=C\[C@@H](OC(=O)/C(C)=C\C)[C@@H]12; InChIKey ZFUOPNBNUOUKMM-NDSOHZTDSA-N; KEGG C09428
Eupacunoxin (cpd06324): formula C22H28O8, charge 0, mass 420.0; SMILES C=C1C(=O)O[C@@H]2/C=C(/C)[C@@H](OC(C)=O)C[C@H](O)/C(C)=C\[C@@H](OC(=O)[C@]3(C)O[C@@H]3C)[C@@H]12; InChIKey QGXSKKOWDFZPIV-CXDYXSGLSA-N; KEGG C09429
Fagaridine (cpd06325): formula C20H15NO4, charge 0, mass 334.0; SMILES COc1ccc2c3ccc4cc5c(cc4c3n(C)cc-2c1=O)OCO5; InChIKey RSCIYYHIBVZXDI-UHFFFAOYSA-N; KEGG C09430
Eupaformonin (cpd06326): formula C17H22O5, charge 0, mass 306.0; SMILES C=C1C(=O)O[C@@H]2/C=C(/C)[C@H](OC(C)=O)C/C=C(\C)C[C@@H](O)[C@@H]12; InChIKey UYVDDCCDZKMLBM-IGERJXIRSA-N; KEGG C09431
Eupaformosanin (cpd06327): formula C22H28O8, charge 0, mass 420.0; SMILES C=C1C(=O)O[C@@H]2/C=C(/C)[C@H](OC(C)=O)C/C=C(\C)C[C@@H](OC(=O)/C(=C/CO)CO)[C@@H]12; InChIKey XYPJAWWDSQFSQA-OZZXCXKDSA-N; KEGG C09432
Eupahyssopin (cpd06328): formula C20H26O7, charge 0, mass 378.0; SMILES C=C1C(=O)O[C@H]2[C@H]1[C@H](OC(=O)/C(C)=C/CO)C/C(C)=C/CC[C@@]1(CO)O[C@H]21; InChIKey CWNJPEXNWXFLHM-RAMABSIPSA-N; KEGG C09433
Euparotin (cpd06329): formula C20H24O7, charge 0, mass 376.0; SMILES C=C1C(=O)O[C@H]2[C@H]1[C@H](OC(=O)/C(C)=C\C)C[C@]1(CO1)[C@@H]1[C@H](O)C=C(C)[C@]21O; InChIKey ADBOAFOIAMBXJT-WBNZXOOCSA-N; KEGG C09434
Euparotin acetate (cpd06330): formula C22H26O8, charge 0, mass 418.0; SMILES C=C1C(=O)O[C@H]2[C@H]1[C@H](OC(=O)/C(C)=C\C)C[C@]1(CO1)[C@@H]1[C@H](OC(C)=O)C=C(C)[C@]21O; InChIKey RGPNOZYPJYBPCP-UPVVJIFBSA-N; KEGG C09435
Eupaserrin (cpd06331): formula C22H28O7, charge 0, mass 404.0; SMILES C=C1C(=O)O[C@@H]2/C=C(\C)C[C@H](O)/C=C(\C)C[C@@H](OC(=O)/C(=C\C)COC(C)=O)[C@@H]12; InChIKey WTROTTYFRJDSKY-QKGVNLGISA-N; KEGG C09436
Eupatocunin (cpd06332): formula C22H28O7, charge 0, mass 404.0; SMILES C=C1C(=O)O[C@@H]2/C=C(/C)[C@@H](OC(C)=O)C/C=C(\C)C(O)[C@@H](OC(=O)/C(C)=C\C)[C@@H]12; InChIKey JWMHJIFDEKQJQY-RQTLWOOHSA-N; KEGG C09437
Fagaronine (cpd06333): formula C21H19NO4, charge 0, mass 350.0; SMILES COc1cc2cn(C)c3c4cc(OC)c(=O)cc4ccc3c2cc1OC; InChIKey OOKZVPUCASIEBL-UHFFFAOYSA-N; KEGG C09438
Eupatocunoxin (cpd06334): formula C22H28O8, charge 0, mass 420.0; SMILES C=C1C(=O)O[C@@H]2/C=C(/C)[C@@H](OC(C)=O)C/C=C(\C)C(OC(=O)[C@]3(C)O[C@@H]3C)C(O)[C@@H]12; InChIKey UZTYOOVAPGOQDZ-FJQRKXEXSA-N; KEGG C09439
Fetidine (cpd06336): formula C40H47N2O8, charge 1, mass 682.0; SMILES COc1cc2c(cc1OC)[C@H](Cc1ccc(OC)c(OC)c1Oc1cc3c(cc1OC)-c1c(O)c(OC)cc4c1[C@H](C3)N(C)CC4)[NH+](C)CC2; InChIKey IBHSRCBKJMEBQB-VMPREFPWSA-O; KEGG C09441
Eupatoriopicrin (cpd06337): formula C20H26O6, charge 0, mass 362.0; SMILES C=C1C(=O)O[C@@H]2/C=C(\C)CC/C=C(\C)C[C@@H](OC(=O)/C(=C/CO)CO)[C@@H]12; InChIKey VWJYWGYJIDQUEG-DKDOXNMLSA-N; KEGG C09442
Eupatoroxin (cpd06338): formula C20H24O8, charge 0, mass 392.0; SMILES C=C1C(=O)O[C@H]2[C@H]1[C@H](OC(=O)/C(C)=C\C)C[C@]1(CO1)[C@@H]1[C@H](O)[C@H]3O[C@@]3(C)[C@]21O; InChIKey QUSNLLJZMPVTTC-ZDHOEGKISA-N; KEGG C09443
Fumaricine (cpd06339): formula C21H24NO5, charge 1, mass 369.0; SMILES COc1cc2c(cc1OC)[C@@]1(Cc3ccc4c(c3[C@@H]1O)OCO4)[NH+](C)CC2; InChIKey QDNMFIYGVRUVCE-LEWJYISDSA-O; KEGG C09444
Gigantine (cpd06340): formula C13H20NO3, charge 1, mass 237.0; SMILES COc1cc2c(c(O)c1OC)CC[NH+](C)[C@H]2C; InChIKey HRJQUAXWKYISJC-QMMMGPOBSA-O; KEGG C09445
Glaucine (cpd06341): formula C21H26NO4, charge 1, mass 355.0; SMILES COc1cc2c(cc1OC)-c1c(OC)c(OC)cc3c1[C@H](C2)[NH+](C)CC3; InChIKey RUZIUYOSRDWYQF-HNNXBMFYSA-O; synonyms (+)-glaucine; (6aS)-1,2,9,10-tetramethoxy-6-methyl-5,6,6a,7-tetrahydro-4H-dibenzo[de,g]quinolin-6-ium; (S)-glaucine; KEGG C09446; MetaCyc CPD-19773; ChEBI 134212; reaction: S-Adenosyl-L-methionine + Glaucine <=> S-Adenosyl-homocysteine + H+ + (S)-N-methylglaucine (rxn53171)